Reaction: H(+) [side 1] + ADP [side 1] + 3-(Phosphonooxy)-1,2-propanediyl dioctadecanoate [side 2] + phosphate [side 1] = ATP [side 1] + 3-(Phosphonooxy)-1,2-propanediyl dioctadecanoate [side 1] + H2O [side 1]
Mass and charge balanced. Transport between compartments.
Compounds:
- H(+) (MNXM1; mnx:PROTON), H, charge 1, SMILES [H+]
- ADP (MNXM40333; chebi:456216), C10H12N5O10P2, charge -3, SMILES NC1=NC=NC2=C1N=CN2[C@@H]1O[C@H](COP(=O)([O-])OP(=O)([O-])[O-])[C@@H](O)[C@H]1O
- 3-(Phosphonooxy)-1,2-propanediyl dioctadecanoate (MNXM737489; chebi:176709), C39H77O8P, charge 0, SMILES CCCCCCCCCCCCCCCCCC(=O)OCC(COP(=O)(O)O)OC(=O)CCCCCCCCCCCCCCCCC
- phosphate (MNXM9; chebi:43474), HO4P, charge -2, SMILES [H]OP(=O)([O-])[O-]
- ATP (MNXM3; chebi:30616), C10H12N5O13P3, charge -4, SMILES NC1=NC=NC2=C1N=CN2[C@@H]1O[C@H](COP(=O)([O-])OP(=O)([O-])OP(=O)([O-])[O-])[C@@H](O)[C@H]1O
- H2O (WATER; mnx:WATER), H2O, charge 0, SMILES [H]O[H]

The same reaction in each source database:
- BiGG: ADP C10H12N5O10P2 [cytosol] + H+ [cytosol] + Phosphate [cytosol] + 1,2-dioctadecanoyl-sn-glycerol 3-phosphate [periplasm] = ATP C10H12N5O13P3 [cytosol] + H2O H2O [cytosol] + 1,2-dioctadecanoyl-sn-glycerol 3-phosphate [cytosol]

Names: Phosphatidate transport via ABC system (n-C18:0, periplasm)

Source identifiers: BiGG PA180abcpp
MetaNetX MNXR145880
